N-terminal glycyl-[protein] (cpd42306) in ModelSEED biochemistry

Consumed in:
- Myristoyl-CoA + N-terminal glycyl-[protein] <=> CoA + H+ + N-tetradecanoylglycyl-[protein] (rxn48992)
- Acetyl-CoA + N-terminal glycyl-[protein] <=> CoA + H+ + N-terminal N(alpha)-acetylglycyl-[protein] (rxn52971)
- Palmitoyl-CoA + N-terminal glycyl-[protein] <=> CoA + H+ + N-terminal N(6)-hexadecanoylglycyl-[protein] (rxn54736)